Caption: - Canonical TGFβ signalling pathway. Active TGFβ homodimers signal via binding to specific transmembrane receptor complexes comprised of two type I (TβRI) and two type II (TβRII) serine/threonine kinase receptors. TβRI and TβRII are structurally similar with small cysteine-rich extracellular domains (ECD), single transmembrane domains (TMD) and highly conserved intracellular serine/threonine domains (S/TKD). TGFβ binding to TβRII induces the assembly of TβRII and TβRI receptors into a heteromeric complex, within which constitutively active TβRII phosphorylates TβRI at several serine and threonine residues within its conserved glycine-serine domain (GSD). R-Smads become phosphorylated by the activated TβRI at their C-terminal SSXS motif. The L45 loop of TβRI and the L3 loop of the R-Smad MH2 domain determine R-Smad receptor specificity, with ALK5 specifically phosphorylating Smads 2 and 3. The adaptor protein Smad anchor for receptor activation (SARA) can also facilitate recognition of R-Smads by the receptors. I-Smads contain MH2 domains and can act to turn off Smad TGFβ signalling by interfering with Smad-receptor or Smad-Smad interactions. Phosphorylated R-Smads form a heteromeric complex with Co-Smad, accumulate in the nucleus and directly regulate the transcription of specific target genes.
Paper: TGFβ, smooth muscle cells and coronary artery disease: a review. Emma L. Low, et al. Cell Signal. 2019 Jan;53:90-101. PMC6293316, Fig. 1
Pathway figure: - Canonical TGFB signalling pathway
